Osmium Reduction degradation pathway (EAWAG Biocatalysis/Biodegradation Database)

Osmium tetroxide is commonly used as a fixative to prepare biological specimens for electron microscopy. More information on Osmium is found in the Os entry in the UM-BBD Biochemical Periodic Table. Woolfolk and Whiteley (1962) reported that extracts of Micrococcus lactilyticus (now Veillonella atypica) reduced Osmium tetroxide to Osmate (OsO4-) and reduced Osmium dioxide and Osmium(III) chloride to Osmium metal. The authors also observed reduction of Osmium tetroxide by extracts of Desulfovibrio desulfuricans.
Organisms known to start this pathway: Desulfovibrio desulfuricans; Veillonella atypica.

Reactions in order from the starting compound:
1. Osmium tetroxide (O=[Os](=O)(=O)=O) + 1/2H2 => Osmate + H+; catalysed by hydrogenase (EC 1.12.7.2); reference: WOOLFOLK CA, WHITELEY HR. J Bacteriol (1962) 84: 647-58.
2. Osmium dioxide (O=[Os]=O) + 2H2 => Osmium ([Os]) + 2H2O; catalysed by hydrogenase (EC 1.12.7.2); reference: WOOLFOLK CA, WHITELEY HR. J Bacteriol (1962) 84: 647-58.
3. Osmium(III) chloride (Cl[Os](Cl)Cl) + 3/2H2 => Osmium ([Os]) + 3H+ + 3Cl-; catalysed by hydrogenase (EC 1.12.7.2); reference: WOOLFOLK CA, WHITELEY HR. J Bacteriol (1962) 84: 647-58.

Text map:
         Os(VIII)O4                     Os(IV)O2                      Os(III)Cl3
    Veillonella atypica           Veillonella atypica           Veillonella atypica
Desulfovibrio desulfuricans
             |                             |                             |
             |                             |                             |
             | hydrogenase                 | hydrogenase                 | hydrogenase
             |                             |                             |
             |                             |                             |
             v                             v                             v
         Os(VII)O4-                       Os(O)                         Os(O)